Ligand: Ear6
Organism: Mus musculus

Receptors in cell-cell communication lists:
1. Tlr2 (Toll-like receptor 2): listed by Baccin 2020; other ligand; curators' verdict: not expressed